Microbiota and the intestinal barrier against infectious threats
Intestinal Microbiota as a Host Defense Mechanism to Infectious Threats. Simona Iacob, et al. Front Microbiol. 2018;9:3328. PMC6362409, F1

Microbiota and the intestinal barrier against infectious threats. (A) Symbionts shape mucosal immunity and protect intestinal epithelia. The commensal flora, intestinal epithelia covered by mucus, and the mucosal immune response form a complex intestinal barrier against infectious threats. The first line of defense is represented by the mucus layer as well as by antimicrobial peptides (cathelicidin), bacteriocins, and intestinal IgA that ensure the integrity of intestinal epithelial cells (IECs). The commensal flora is interconnected through Quorum-sensing signals (e.g., AI-2 inducer) and is anchored to the protective mucus, at a distance from the intestinal epithelia. Thus commensal species reach high densities in mucosal niches and use available nutrient sources contributing to the colonization resistance. The mucosal immunity is best represented by a network of cells and cytokines within the lamina propria, submucosa and mesenteric ganglia that are ultimately modulated by the commensal flora. Commensals activate resident submucosal dendritic cells (DCs) and initiate an immunosuppressive response through NFkB/TGFβ pathway which in turn activates the lymphnode CD103+ DCs mesenteric population. These DCs subset have the ability to prime naïve CD4+ T cell lymphocytes from mesenteric ganglia and induce immunosuppressive CD4+ T cells lineages, namely Th3, FoxP3+ (TREG) and Th2-inducing IL10, and TGF-β cytokines. The immune-tolerant response protects IECs and allows symbiotic relationships between the organism and commensal flora. (B) Intestinal pathogens activate inflammatory mediators and promote invasion. Pathogenic species possess virulence factors (T6SS or T3SS system, flagella, mucus binding proteins, mucinases, etc.) that enable their mucus diffusion and translocation across IECs. Herein pathogens activate TLR4 and 5 receptors and subsequently induce the release of inflammatory cytokines, IL1, IL6, and IL8. These cytokines further activate the CD103+/-DCs population and either promote CD4 T helper cells polarization into inflammatory Th1, Th17, and CD8-cytotoxic subsets or stimulate B lymphocytes to express IgG, while also reducing the immunosuppressive response. The IgG activity and inflammatory response driven by Th1/Th17-related cytokines, IFN-γ, IL-17, limits the bacterial invasion. The AI-2 inducer produced by certain symbionts can also prevent intestinal colonization with pathogenic species through negative feedback signals. However a significant gut inflammatory response allows bacterial translocation.

Candidate Homo sapiens genes, from OCR of the figure and alias matching: CD4, TH, IL6, IFNG, TLR4, TLR5
